Target: CCDC22
Organism: Homo sapiens
Identifier: O60826
Protein name: Coiled-coil domain-containing protein 22

Regulation collected from pathway and interaction resources:
- Binding partners, no direction known: CCDC93 [HINT, IntAct; PMID 25355947, 26496610, 29778605, 33961781, 35271311, 37172566, 38459129]; COMMD1 [HINT, IntAct; PMID 23563313, 25355947, 26496610, 29778605, 33961781, 35271311, 37172566, 38459129]; COMMD10 [HINT, IntAct; PMID 23563313, 26496610, 33961781, 35271311, 37172566, 38459129]; COMMD2 [HINT, IntAct; PMID 23563313, 26496610, 33961781, 35271311, 37172566, 38459129]; COMMD3 [HINT, IntAct; PMID 23563313, 26496610, 30833792, 33961781, 37172566, 38459129]; COMMD4 [HINT, IntAct; PMID 23563313, 26496610, 33961781, 35271311, 37172566, 38459129]; COMMD5 [HINT, IntAct; PMID 23563313, 26496610, 33961781, 35271311, 37172566, 38459129]; COMMD6 [HINT, IntAct; PMID 23563313, 26496610, 33961781, 35271311, 37172566, 38459129]; COMMD7 [HINT, IntAct; PMID 23563313, 33961781, 35271311, 37172566, 38459129]; COMMD8 [HINT, IntAct; PMID 23563313, 26496610, 33961781, 35271311, 37172566, 38459129]; COMMD9 [HINT, IntAct; PMID 23563313, 26496610, 33961781, 35271311, 37172566, 38459129]

Intercellular roles and location: intracellular